MNXR95174: ABO blood group (transferase A, alpha 1-3-N-acetylgalactosaminyltransferase; transferase B, alpha 1-3-galactosyltransferase)

Reaction: UDP-N-acetyl-alpha-D-galactosamine + Type IIH glycolipid = UDP + (Gal)2 (GalNAc)1 (Glc)1 (GlcNAc)1 (LFuc)1 (Cer)1
Not balanced or not checked.

The same reaction in each source database:
- BiGG ABO4g (ABO blood group (transferase A, alpha 1-3-N-acetylgalactosaminyltransferase; transferase B, alpha 1-3-galactosyltransferase)): H+ + (Gal)2 (GalNAc)1 (Glc)1 (GlcNAc)1 (LFuc)1 (Cer)1 + UDP C9H11N2O12P2 = Type IIH glycolipid + UDP-N-acetyl-D-galactosamine
